Statin inhibition of cholesterol production (SBML model, repository wikipathways/sr24-curation)
Converted automatically from a diagram. The converter did not recognize some arrows, so a reaction below may stand for an inhibition or another kind of link.

Publication: PMID 10770267

Cellular Process Statins inhibit endogenous cholesterol production by competitive inhibition of HMG-CoA reductase (HMGCR), the enzyme that catalyzes conversion of HMG-CoA to mevalonate, an early rate-limiting step in cholesterol synthesis. This pathway delineates genes involved in statin pharmacogenomics, including genes involved in mediating the effects of statins on plasma lipoprotein metabolism.
Sources: [https://www.pharmgkb.org/pathway/PA2031 PharmGKB] and [http://en.wikipedia.org/wiki/Statin Wikipedia]
Proteins on this pathway have targeted assays available via the [https://assays.cancer.gov/available_assays?wp_id=WP430 CPTAC Assay Portal].
[-:-] Unknown node in line: Anchor [ARROW:id2f103fd0] Curved connections are not supported. [LINE:b4769] Curved connections are not supported. [CONVERSION:ba6c7] Curved connections are not supported. [CONVERSION:id129bdce0] Curved connections are not supported. [LINE:id52ac424a] Curved connections are not supported. [LINE:id6a4e25b5] Curved connections are not supported. [LINE:id7e3de2b] Curved connections are not supported. [LINE:idb3964d3f] Curved connections are not supported. [ARROW:idba67fe43] Curved connections are not supported. [LINE:cd80c] Curved connections are not supported. [LINE:id90b15276] Invalid interaction type. [LINE:b4769] Invalid interaction type. [LINE:e66f7] Invalid interaction type. [LINE:ida0c8b2c0] Invalid interaction type. [LINE:b5c90] Invalid interaction type. [LINE:iddf620e37] Invalid interaction type. [LINE:id8b89268e] Invalid interaction type. [LINE:cd80c] Invalid interaction type. [LINE:id7e3de2b] Invalid interaction type. [LINE:d6e4f] Invalid interaction type. [LINE:id6a4e25b5] Invalid interaction type. [UnknownPositiveInfluenceReaction:ide4c980d3] Reaction should contain only one reactant and one product. [UnknownPositiveInfluenceReaction:idba67fe43] Reaction should contain only one reactant and one product.

Compartments: Peripheral tissues (size 1); Enterocyte (size 1); Liver cell (size 1); default (size 1)

Species
- Triglyceride [default]: symbol species_0; initial 0; KEGG C00422
- Statin: symbol species_1; in Liver cell; initial 0; CHEBI:35664
- APOC1: symbol species_2; in default; initial 0; GeneID 341
- LDL [Liver cell]: symbol species_3; initial 0; CHEBI:47774
- b01c7: symbol species_4; in default; initial 0
- ABCA1 [Enterocyte]: symbol species_5; initial 0; GeneID 19
- ABCA1 [Peripheral tissues]: symbol species_6; initial 0; GeneID 19
- FDFT1: symbol species_7; in Liver cell; initial 0; GeneID 2222
- Squalene: symbol species_8; in Liver cell; initial 0; HMDB HMDB0000256
- d0dd4: symbol species_9; in Liver cell; initial 0
- Mevalonate: symbol species_10; in Liver cell; initial 0; CHEBI:25350
- Cholesterol [default]: symbol species_11; initial 0; cas 57-88-5
- Cholesterol ester [default]: symbol species_12; initial 0; KEGG C02530
- Lipoproteins: symbol species_13; in default; initial 0; CHEBI:6495
- DGAT1: symbol species_14; in Liver cell; initial 0; GeneID 8694
- IDL [Liver cell]: symbol species_15; initial 0; CHEBI:132933
- LCAT: symbol species_16; in default; initial 0; GeneID 3931
- LRP1: symbol species_17; in Liver cell; initial 0; GeneID 4035
- e12d0: symbol species_18; in default; initial 0
- HDL [Liver cell]: symbol species_19; initial 0; CHEBI:47775
- Cholesterol ester [Liver cell]: symbol species_20; initial 0; KEGG C02530
- Cholesterol [Liver cell]: symbol species_21; initial 0; cas 57-88-5
- MIR33A: symbol species_22; in default; initial 0; Ensembl ENSG00000207932
- SCARB1: symbol species_23; in Liver cell; initial 0; GeneID 949
- SQLE: symbol species_24; in Liver cell; initial 0; GeneID 6713
- HDL [default]: symbol species_25; initial 0; CHEBI:47775
- LIPC: symbol species_26; in default; initial 0; GeneID 3990
- ABCG8: symbol species_27; in default; initial 0; GeneID 64241
- Triglyceride [Liver cell]: symbol species_28; initial 0; KEGG C00422
- SOAT1: symbol species_29; in Liver cell; initial 0; GeneID 6646
- Cholesterol [Enterocyte]: symbol species_30; initial 0; cas 57-88-5
- APOA4: symbol species_31; in default; initial 0; GeneID 337
- APOE: symbol species_32; in default; initial 0; GeneID 348
- Acyl-CoA synthetase: symbol species_33; in Liver cell; initial 0; GeneID 84532
- MIR33B: symbol species_34; in default; initial 0; Ensembl ENSG00000207839
- LPL: symbol species_35; in default; initial 0; GeneID 4023
- HMGCR: symbol species_36; in Liver cell; initial 0; GeneID 3156
- CETP: symbol species_37; in default; initial 0; GeneID 1071
- APOA5: symbol species_38; in default; initial 0; GeneID 116519
- bb3fb: symbol species_39; in default; initial 0
- Cholesterol [Peripheral tissues]: symbol species_40; initial 0; cas 57-88-5
- APOA1: symbol species_41; in default; initial 0; GeneID 335
- APOA2: symbol species_42; in default; initial 0; GeneID 336
- Phospholipid [Liver cell]: symbol species_43; initial 0; KEGG C00865
- Group object: symbol species_44; in Enterocyte; initial 0
- APOB: symbol species_45; in default; initial 0; GeneID 338
- IDL [default]: symbol species_46; initial 0; CHEBI:132933
- LDLR: symbol species_47; in Liver cell; initial 0; GeneID 3949
- Acyl-CoA: symbol species_48; in Liver cell; initial 0; CHEBI:17984
- PLTP: symbol species_49; in default; initial 0; GeneID 5360
- Fatty acid: symbol species_50; in Liver cell; initial 0; KEGG C00162
- Cholic Acid: symbol species_51; in Liver cell; initial 0; cas 81-25-4
- ABCG5: symbol species_52; in default; initial 0; GeneID 64240
- LDL [default]: symbol species_53; initial 0; CHEBI:47774
- PDIA2: symbol species_54; in default; initial 0; GeneID 64714
- HMG-CoA: symbol species_55; in Liver cell; initial 0; HMDB HMDB0001375
- VLDL: symbol species_56; in default; initial 0; CHEBI:39027
- APOC2: symbol species_57; in default; initial 0; GeneID 344
- APOC3: symbol species_58; in default; initial 0; GeneID 345
- MTTP: symbol species_59; in default; initial 0; GeneID 4547
- CYP7A1: symbol species_60; in Liver cell; initial 0; GeneID 1581
- DAG: symbol species_61; in Liver cell; initial 0; KEGG C00165
- Mevalonate arm
in more detail: symbol species_62; in Liver cell; initial 0
- Phospholipid [default]: symbol species_63; initial 0; KEGG C00865

Reactions
1. d0da5 (biochemical reaction): HDL [default] <=> IDL [default]
   catalyst: CETP
2. id3ee32f14: b01c7 => ABCA1 [Enterocyte]
3. id6a4e25b5: Cholesterol [Peripheral tissues] <=> Cholesterol [default]
   catalyst: ABCA1 [Peripheral tissues]
4. b2711 (biochemical reaction): VLDL => IDL [default]
   catalyst: LPL
5. ide4c980d3: Squalene => Cholesterol [Liver cell]
   catalyst: SQLE
6. cd80c: Triglyceride [Liver cell] <=> Triglyceride [default]
   catalyst: d0dd4
7. id129bdce0 (biochemical reaction): HDL [Liver cell] => Cholesterol [Liver cell]
8. idba67fe43: Mevalonate => Squalene + Mevalonate arm
in more detail
   catalyst: FDFT1
9. bb407 (biochemical reaction): IDL [default] => LDL [default]
   catalyst: LIPC
10. id2f103fd0 (biochemical reaction): Cholesterol [Enterocyte] => Cholesterol [default]
   catalyst: Group object
11. d65e1 (biochemical reaction): Cholesterol [Liver cell] => Cholesterol ester [Liver cell]
   catalyst: SOAT1
12. b5c90: IDL [default] <=> IDL [Liver cell]
   catalyst: LRP1
13. b4769: Cholesterol [Enterocyte] <=> Cholesterol [default]
   catalyst: ABCA1 [Enterocyte]
14. id7e3de2b: Cholesterol ester [Liver cell] <=> Cholesterol ester [default]
   catalyst: d0dd4
15. iddf620e37: Triglyceride [default] <=> bb3fb
16. id2abec5f6 (biochemical reaction): Cholesterol [default] => HDL [default]
   catalyst: LCAT
17. ba6c7 (biochemical reaction): Lipoproteins => HDL [default]
   catalyst: APOA4
18. id90b15276: Phospholipid [default] <=> bb3fb
19. f6437 (biochemical reaction): Cholesterol [Liver cell] => Cholic Acid
   catalyst: CYP7A1
20. f0964 (biochemical reaction): IDL [Liver cell] => Cholesterol [Liver cell]
21. b3da5 (biochemical reaction): LDL [Liver cell] => Cholesterol [Liver cell]
22. id8b89268e: LDL [default] <=> LDL [Liver cell]
   catalyst: LDLR
23. b5913 (biochemical reaction): HMG-CoA => Mevalonate
   complete inhibitor: Statin
   catalyst: HMGCR
24. a82d3 (biochemical reaction): HDL [default] => Lipoproteins
   catalyst: e12d0
25. f3edf (biochemical reaction): Fatty acid => Acyl-CoA
   catalyst: Acyl-CoA synthetase
26. e790f (biochemical reaction): VLDL <=> HDL [default]
27. ida0c8b2c0: Cholesterol ester [default] <=> bb3fb
28. d9a19: b01c7 => ABCA1 [Peripheral tissues]
29. e66f7: HDL [default] <=> HDL [Liver cell]
   catalyst: SCARB1
30. d6e4f: Phospholipid [Liver cell] <=> Phospholipid [default]
   catalyst: d0dd4
31. d870f (biochemical reaction): DAG + Acyl-CoA + Phospholipid [Liver cell] => Triglyceride [Liver cell]
   catalyst: DGAT1